MNXR185655: reaction in the MetaNetX namespace

Reaction: erythrodiol + Flavin + H2O = beta-amyrin + Reduced flavin + O2
Not balanced or not checked.
Compounds:
- erythrodiol (MNXM104925; chebi:67939), C30H50O2, charge 0, SMILES CC1(C)CC[C@]2(CO)CC[C@]3(C)C(=CC[C@@H]4[C@@]5(C)CC[C@H](O)C(C)(C)[C@@H]5CC[C@]43C)[C@@H]2C1
- Flavin (MNXM729101; seedM:cpd11630), C12H9N4O2*, charge 0, SMILES [*]N1C2=CC(C)=C(C)C=C2N=C2C(=O)NC(=O)N=C21
- H2O (WATER; mnx:WATER), H2O, charge 0, SMILES [H]O[H]
- beta-amyrin (MNXM1077; chebi:10352), C30H50O, charge 0, SMILES CC1(C)CC[C@]2(C)CC[C@]3(C)C(=CC[C@@H]4[C@@]5(C)CC[C@H](O)C(C)(C)[C@@H]5CC[C@]43C)[C@@H]2C1
- Reduced flavin (MNXM728242; seedM:cpd21035), C12H11N4O2*, charge 0, SMILES [*]N1C2=CC(C)=C(C)C=C2NC2C(=O)NC(=O)N=C21
- O2 (MNXM735438; chebi:15379), O2, charge 0, SMILES O=O

The same reaction in each source database:
- ModelSEED rxn44305: O2 + beta-Amyrin + Reduced flavin = H2O + H+ + Flavin + 3beta-erythrodiol
